# GREGORY_EIN5-MUTATION_UP

Organism: Arabidopsis thaliana
Source: PlantGSEA

Up-regulated upon EIN5mutation (ein5-6) (TableS1 PubmedID:18486559)

MicroRNAs (miRNAs) and small interfering RNAs (siRNAs) are abundant endogenous small RNAs (smRNAs) that control transcript expression through posttranscriptional gene silencing. Here, we show that concomitant loss of XRN4/EIN5, a 5-3 exoribonuclease, and ABH1/CBP80, a subunit of the mRNA cap binding complex, results in Arabidopsis plants manifesting myriad developmental defects. We find that ABH1/CBP80 is necessary to obtain proper mature miRNA levels, which suggests this protein affects the miRNA-mediated RNA silencing pathway. Additionally, we show that XRN4/EIN5 affects the levels of a smRNA class that is processed from both sense and antisense strands of 130 endogenous transcripts that apparently are converted to double-stranded RNA (dsRNA) and subsequently processed. We find that the parent transcripts of these smRNAs accumulate in an uncapped form upon loss of XRN4/EIN5, which suggests that uncapped endogenous transcripts can become smRNA biogenesis substrates. Overall, our results reveal unexpected connections between RNA metabolism and silencing pathways

Genes (52):
- ABCG43 (ABC-2 and Plant PDR ABC-type transporter family protein)
- AGO7 (Argonaute family protein)
- AGP31 (arabinogalactan protein 31)
- ARF23 (auxin response factor 23)
- AT1G01725 (adenylosuccinate synthetase)
- AT1G04660 (glycine-rich protein)
- AT1G22030 (BPS1-like protein)
- AT1G29460 (SAUR-like auxin-responsive protein family)
- AT1G49750 (Leucine-rich repeat (LRR) family protein)
- AT1G68810 (basic helix-loop-helix (bHLH) DNA-binding superfamily protein)
- AT1G77680 (Ribonuclease II/R family protein)
- AT2G18560 (UDP-Glycosyltransferase superfamily protein)
- AT2G40995 (Molecular chaperone Hsp40/DnaJ family protein)
- AT2G46520 (cellular apoptosis susceptibility protein, putative / importin-alpha re-exporter)
- AT3G13175 (uncharacterized protein)
- AT3G13310 (Chaperone DnaJ-domain superfamily protein)
- AT3G22142 (Bifunctional inhibitor/lipid-transfer protein/seed storage 2S albumin superfamily protein)
- AT3G41979 (5.8S ribosomal RNA)
- AT3G42130 (glycine-rich protein)
- AT3G56210 (ARM repeat superfamily protein)
- AT3G62460 (Putative endonuclease or glycosyl hydrolase)
- AT4G02715 (flocculation FLO11-like protein)
- AT4G04223 (ncRNA)
- AT4G08380 (Proline-rich extensin-like family protein)
- AT4G13650 (Pentatricopeptide repeat (PPR) superfamily protein)
- AT5G03710 (replication factor C large subunit)
- AT5G15780 (Pollen Ole e 1 allergen and extensin family protein)
- AT5G38005 (ncRNA)
- AT5G40340 (Tudor/PWWP/MBT superfamily protein)
- AT5G45230 (Disease resistance protein (TIR-NBS-LRR class) family)
- AT5G61140 (U5 small nuclear ribonucleoprotein helicase)
- BG_PPAP (beta-1,3-glucanase)
- BHLH100 (basic helix-loop-helix protein 100)
- CWLP (cell wall-plasma membrane linker protein)
- CYP78A9 (cytochrome p450 78a9)
- EXPA10 (expansin A10)
- EXT3 (extensin 3)
- HKL1 (hexokinase-like 1)
- IIL1 (isopropyl malate isomerase large subunit 1)
- JAL23 (jacalin-related lectin 23)
- LHCB2.2 (photosystem II light harvesting complex protein 2.2)
- LHY (Homeodomain-like superfamily protein)
- MYB13 (myb domain protein 13)
- NAC082 (NAC domain containing protein 82)
- POK (Vps52 / Sac2 family)
- RALFL27 (ralf-like 27)
- RAP2.4 (uncharacterized protein)
- RGF7 (root meristem growth factor-like protein)
- RTFL3 (ROTUNDIFOLIA like 3)
- RVE2 (Homeodomain-like superfamily protein)
- SKP1 (S phase kinase-associated protein 1)
- THE1 (protein kinase family protein)

Authors: Liming Lai and Xijin Ge
Collection: Literature
